RHEA:57812: 1-chloro-2-nitrobenzene + NADH + O2 = 3-chlorocatechol + nitrite + NAD(+)

Left side:
- 1-chloro-2-nitrobenzene: CHEBI:34270; formula C6H4ClNO2, charge 0; SMILES O=[N+]([O-])c1ccccc1Cl
- NADH [NADH(2−)]: CHEBI:57945; formula C21H27N7O14P2, charge -2; SMILES NC(=O)C1=CN([C@@H]2O[C@H](COP(=O)([O-])OP(=O)([O-])OC[C@H]3O[C@@H](n4cnc5c(N)ncnc54)[C@H](O)[C@@H]3O)[C@@H](O)[C@H]2O)C=CC1
- O2 [dioxygen]: CHEBI:15379; formula O2, charge 0; SMILES O=O
Right side:
- 3-chlorocatechol: CHEBI:27715; formula C6H5ClO2, charge 0; SMILES Oc1cccc(Cl)c1O
- nitrite: CHEBI:16301; formula NO2, charge -1; SMILES O=N[O-]
- NAD(+) [NAD(1−)]: CHEBI:57540; formula C21H26N7O14P2, charge -1; SMILES NC(=O)c1ccc[n+]([C@@H]2O[C@H](COP(=O)([O-])OP(=O)([O-])OC[C@H]3O[C@@H](n4cnc5c(N)ncnc54)[C@H](O)[C@@H]3O)[C@@H](O)[C@H]2O)c1
Reaction SMILES (left to right): O=[N+]([O-])C1=C(Cl)C=CC=C1.NC(=O)C1=CN([C@@H]2O[C@H](COP(=O)([O-])OP(=O)([O-])OC[C@H]3O[C@@H](N4C=NC5=C4N=CN=C5N)[C@H](O)[C@@H]3O)[C@@H](O)[C@H]2O)C=CC1.O=O>>OC1=CC=CC(Cl)=C1O.O=N[O-].NC(=O)C1=CC=C[N+]([C@@H]2O[C@H](COP(=O)([O-])OP(=O)([O-])OC[C@H]3O[C@@H](N4C=NC5=C4N=CN=C5N)[C@H](O)[C@@H]3O)[C@@H](O)[C@H]2O)=C1
Status: approved, chemically balanced.
Cross-references: MetaCyc RXN-16792

Literature: PMID:11823201
